Organism: Gallus gallus
Source: miRTarBase
Content: experimentally tested microRNA to target interactions; genes are those of the organism named

Repressed targets with strong evidence (1):
- CEBPB (CCAAT/enhancer binding protein beta): Luciferase reporter assay (site UUUUUUG UAUUAUAAAGAAU-AAU); PMID 23468252

microRNA: hsa-miR-374a-5p
